Automatic matches of the figure's words to Homo sapiens gene names (unchecked): LTBP3, SP1, CCND1, SFPQ, SOX17, CDK6, BAX

Caption: Target function of MALAT-1 in cancer. MALAT-1 acts as an oncogene by targeting significant tumor suppressor genes, including SF2/ASF, SFPQ, SRSF1, cyclin D1, cyclin E and CDK6. Overexpression of MALAT-1 increases cell proliferation through the activation of ERK/MAPK, p53, Wnt/β-catenin, caspase-3, caspase-8, the Bax signaling pathway and the cell cycle. MALAT-1 may suppress the expression of Bcl-2 and Bcl-xL. The expression of MALAT-1 is suppressed by Myc-6 and SOX17. TGF-β induces MALAT-1 expression. CREB binds to the proximal promoter of the MALAT-1. MALAT-1, metastasis associated lung adenocarcinoma transcript 1; SF2/ASF, splicing factor 2/alternative splicing factor; SFPQ, splicing factor proline/glutamine rich; SRSF1, serine/arginine-rich splicing factor 1; CDK6, cyclin-dependent kinase 6; ERK/MAPK, extracellular signal-regulated kinase/mitogen-activated protein kinase pathway; Bax, Bcl-2-like protein 4; Bcl-2, B-cell lymphoma 2; Bcl-xL, B-cell lymphoma-extra large; TGF-β, transforming growth factor; CREB, cAMP response element-binding protein; Sox17, sex determining region Y-box 17; p53, tumor protein p53; Sp1/LTBP3, transcription factor Sp1/latent transforming growth factor β binding protein 3.
Paper: Novel insight into MALAT-1 in cancer: Therapeutic targets and clinical applications. DANYANG REN, et al. Oncol Lett. 2016 Mar;11(3):1621-1630. PMC4774567, F1
Pathway figure: Target function of MALAT-1 in cancer
